Pathway figure: Iron, Neuroinflammation and Neurodegeneration
Paper: Iron, Neuroinflammation and Neurodegeneration. Roberta J. Ward, et al. Int J Mol Sci. 2022 Jul;23(13):7267. PMC9266893, F2
Text mining of the figure suggests these Homo sapiens genes: IL6, EPO, ERFE, BMP6, TFR2, HFE, HJV

Caption: The 25-residue peptide hormone, hepcidin, produced by the liver, is the central regulator of systemic iron metabolism. When hepcidin is released into the circulation, it binds to the iron exporter, ferroportin, resulting in internalisation and degradation of ferroportin, thereby preventing the release of iron from duodenal enterocytes and macrophages of the reticuloendothelial system. Hepcidin expression is controlled by several factors: (i) the amount of available iron, represented by body iron stores (centre) and transferrin saturation [TSAT] (right); (ii) inflammation, essentially via the proinflammatory cytokine, Interleukin 6 [IL6] left); and (iii) the iron requirement for erythropoiesis (centre). Replete iron stores increase the amount of the cytokines BMP2 and 6 (bone morphogenic protein 2 and 6) which, together with the cofactor hemojuvelin (HJV), activates the BMP/SMAD signaling pathway, resulting in hepcidin induction. In inflammation-related functional iron deficiency, hepcidin expression is increased via the JAK/STAT signaling pathway. As a function of the functional iron deficiency, the kidney produces erythropoietin [EPO], which increases erythropoiesis. The erythroid precursor cells continue to produce erythroferron [ERFE], which inhibits the BMP/SMAP pathway, decreasing hepcidin expression. Abbreviations not defined above HFE, high iron; JAK Janus kinase; STAT, signal transducers and activators of transcription; SMAD, small-body-size mothers against decapentaplegic homolog 1; TFR2 transferrin receptor 2 [].
